fructan degradation locus of Anaerostipes hadrus DSM 3319 (PUL0638)
============================================================

Experimentally studied polysaccharide utilization locus (dbCAN-PUL).
Substrate: fructan
Direction: degradation
Organism: Anaerostipes hadrus DSM 3319
Genome: NZ_KB290636.1, 72733-80570
Loci: HMPREF0369_RS01715-HMPREF0369_RS01745 (HMPREF0369_00355-HMPREF0369_00360)
Evidence: recombinant protein expression
PMID: 33439065
CAZyme families: GH32
Paper: Characterization of fructooligosaccharide metabolism and fructooligosaccharide-degrading enzymes in human commensal butyrate producers. 33439065, Gut Microbes. 2021 Jan-Dec;13(1):1-20. doi: 10.1080/19490976.2020.1869503.

Butyrate produced by gut microbiota has multiple beneficial effects on host health, and oligosaccharides derived from host diets and glycans originating from host mucus are major sources of its production. A significant reduction of butyrate-producing bacteria has been reported in patients with inflammatory bowel diseases and colorectal cancers. Although gut butyrate levels are important for host health, oligosaccharide metabolic properties in butyrate producers are poorly characterized. We studied the metabolic properties of fructooligosaccharides (FOSs) and other prebiotic oligosaccharides (i.e. raffinose and xylooligosaccharides; XOSs) in gut butyrate producers. 1-Kestose (kestose) and nystose, FOSs with degrees of polymerization of 3 and 4, respectively, were also included. Fourteen species of butyrate producers were divided into four groups based on their oligosaccharide metabolic properties, which are group A (two species) metabolizing all oligosaccharides tested, group F (four species) metabolizing FOSs but not raffinose and XOSs, group XR (four species) metabolizing XOSs and/or raffinose but not FOSs, and group N (four species) metabolizing none of the oligosaccharides tested. Species assigned to groups A and XR are rich glycoside hydrolase (GH) holders, whereas those in groups F and N are the opposite. In total, 17 enzymes assigned to GH32 were observed in nine of the 14 butyrate producers tested, and species that metabolized FOSs had at least one active GH32 enzyme. The GH32 enzymes were divided into four clusters by phylogenetic analysis. Heterologous gene expression analysis revealed that the GH32 enzymes in each cluster had similar FOS degradation properties within clusters, which may be linked to the conservation/substitution of amino acids to bind with substrates in GH32 enzymes. This study provides important knowledge to understand the impact of FOS supplementation on the activation of gut butyrate producers. Abbreviations: SCFA, short chain fatty acid; FOS, fructooligosaccharide; XOS, xylooligosaccharide; CAZy, Carbohydrate Active Enzymes; CBM, carbohydrate-binding module; PUL, polysaccharide utilization locus; S6PH sucrose-6-phosphate hydrolase.

Genes in order:

HMPREF0369_RS01715, 1-981 (+): transcription factor, LacI,DBD-SUPERFAMILY + 0036955
HMPREF0369_RS01720, 1393-2553 (-): RNA-guided endonuclease TnpB family protein
HMPREF0369_RS01735, 3448-5373 (+): transporter, TC 4.A.1.2.12
HMPREF0369_RS01740, 5408-6874 (+): CAZyme, GH32
HMPREF0369_RS01745, 6864-7838 (+): signal transduction protein, PfkB